Reaction: Malonyl-[acyl-carrier protein] + Hexadecanoyl-[acp] <-> CO2 + Holo-[acyl-carrier protein] + 3-Oxooctadecanoyl-[acp] (SABIO-RK)

Mycobacterium tuberculosis: beta-ketoacyl-acyl-carrier-protein synthase I (EC 2.3.1.41), kasB (P9WQD7). Source: Purification and biochemical characterization of the Mycobacterium tuberculosis beta-ketoacyl-acyl carrier protein synthases KasA and KasB (PMID 11600501).
  Hexadecanoyl-[acp] + Malonyl-[acyl-carrier protein] => Holo-[acyl-carrier protein] + 3-Oxooctadecanoyl-[acp] + CO2; recombinant; pH 7, 37 °C; concentration(Hexadecanoyl-[acp]) 9e-07 to 3.3e-05 M, Vmax 1.078e-12 ± 2.667e-14 mol/s, Km(Hexadecanoyl-[acp]) 1.4e-06 ± 2e-07 M, kcat 0.02667 s^-1, kcat/Km(Hexadecanoyl-[acp]) 1.833e+04 M^-1 s^-1, concentration(unknown compound) 9.2e-07 M, concentration(Malonyl-[acyl-carrier protein]) 5.4e-05 M
  Hexadecanoyl-[acp] + Malonyl-[acyl-carrier protein] => Holo-[acyl-carrier protein] + CO2 + 3-Oxooctadecanoyl-[acp]; recombinant; pH 7, 37 °C; kcat/Km(Malonyl-[acyl-carrier protein]) 1667 M^-1 s^-1, Km(Malonyl-[acyl-carrier protein]) 1.35e-05 ± 2.3e-06 M, concentration(Malonyl-[acyl-carrier protein]) 2.7e-06 to 0.000214 M, concentration(unknown compound) 9.2e-07 M, concentration(Hexadecanoyl-[acp]) 2e-05 M, kcat 0.02333 s^-1, Vmax 9.65e-13 ± 3.667e-14 mol/s
  Hexadecanoyl-[acp] + Malonyl-[acyl-carrier protein] => 3-Oxooctadecanoyl-[acp] + CO2 + Holo-[acyl-carrier protein]; inhibited by Thiolactomycin
Mycobacterium tuberculosis: beta-ketoacyl-acyl-carrier-protein synthase I (EC 2.3.1.41), kasA (P9WQD9). Source: Purification and biochemical characterization of the Mycobacterium tuberculosis beta-ketoacyl-acyl carrier protein synthases KasA and KasB (PMID 11600501).
  Hexadecanoyl-[acp] + Malonyl-[acyl-carrier protein] => CO2 + Holo-[acyl-carrier protein] + 3-Oxooctadecanoyl-[acp]; recombinant; pH 6.8, 37 °C; concentration(Malonyl-[acyl-carrier protein]) 5.4e-05 M, Vmax 1.058e-12 ± 2.5e-14 mol/s, concentration(Hexadecanoyl-[acp]) 9e-07 to 3.3e-05 M, kcat 0.08833 s^-1, Km(Hexadecanoyl-[acp]) 3.2e-06 ± 3e-07 M, kcat/Km(Hexadecanoyl-[acp]) 2.833e+04 M^-1 s^-1, concentration(unknown compound) 1.2e-07 M
  Malonyl-[acyl-carrier protein] + Hexadecanoyl-[acp] => 3-Oxooctadecanoyl-[acp] + CO2 + Holo-[acyl-carrier protein]; recombinant; pH 6.8, 37 °C; kcat 0.08 s^-1, Km(Malonyl-[acyl-carrier protein]) 1.35e-05 ± 2.6e-06 M, Vmax 9.55e-13 ± 4.333e-14 mol/s, concentration(Malonyl-[acyl-carrier protein]) 2.7e-06 to 0.000214 M, concentration(Hexadecanoyl-[acp]) 2e-05 M, kcat/Km(Malonyl-[acyl-carrier protein]) 5833 M^-1 s^-1, concentration(unknown compound) 1.2e-07 M
  Hexadecanoyl-[acp] + Malonyl-[acyl-carrier protein] => 3-Oxooctadecanoyl-[acp] + CO2 + Holo-[acyl-carrier protein]; inhibited by Thiolactomycin